NCAN
Organism: Homo sapiens
Protein name: Neurocan core protein

Receptors in cell-cell communication lists:
1. CDH2 (Cadherin-2): listed by CellTalkDB, EMBRACE (via LIANA), LIANA consensus, LRdb, NicheNet v2, OmniPath ligrecextra, Ramilowski 2015, iTALK; putative; PMID 32196115
2. SDC3 (Syndecan-3): listed by CellTalkDB, EMBRACE (via LIANA), LIANA consensus, LRdb, NicheNet v2, OmniPath ligrecextra, Ramilowski 2015, iTALK; putative; PMID 32196115
3. CNTN2 (Contactin-2): listed by ConnectomeDB2025; inferred from the human pair; PMID 8663515
4. L1CAM (Neural cell adhesion molecule L1): listed by ConnectomeDB2025; PMID 10934197
5. NCAM1 (Neural cell adhesion molecule 1): listed by ConnectomeDB2025; PMID 29670169, 7513709
6. NRCAM (Neuronal cell adhesion molecule): listed by ConnectomeDB2025; inferred from the human pair; PMID 7513709